THG1L (tRNA-histidine guanylyltransferase 1-like (S. cerevisiae))
Signalling relations curated in SPIKE. Organism: Homo sapiens.

- Upstream: ATM regulates (effect not stated) THG1L by phosphorylation. Homolog of Mice gene Thg1l ID 66628 [Matsuoka 2007, PMID 17525332]
- Interacts with: ELMOD1 (Y2H) [PMID 16189514]